Candidate Homo sapiens genes, from OCR of the figure and alias matching: ATF6, TRAF2, EIF2A, UNK, ATF4, ATF3, BAG5, BAX, BID
Candidate Mus musculus genes, from OCR of the figure and alias matching: Atf6, Traf2, Eif2a, Unk, Atf3, Bag5, Bax, Bid

Caption: The mechanism of CHOP regulation in ER stress induced apoptosis. Upstream regulatory pathway: Activated PERK phosphorylates eIF2α, which results in the translation of ATF4. ATF4 translocates to the nucleus, which increases the expression of CHOP and ATF3. CHOP and ATF3 then bind to the promoters of the target genes, upregulating their expression. ATF6 translocates to Golgi apparatus where it is activated by proteolysis. Activated ATF6 transcriptionally upregulates CHOP expression. Additionally, ATF6 can regulate XBP-1 to activate CHOP. Activation of IRE1α processes unspliced XBP-1 mRNA into activated XBP1(s), which enters the nucleus and controls the expression of CHOP. IRE1α activates the apoptotic signaling kinase 1 (ASK1), which in turn phosphorylates p38 MAPK/JNK, and activates CHOP. In addition, Bag5 can reduce CHOP expression and increase Bcl-2 gene expression. Downstream regulatory pathway: CHOP triggers the intrinsic apoptotic pathway through the inhibition of BCL-2, BCL-XL, MCL-1, and the upregulation of BIM, which regulates BAX-BAK-mediated mitochondrial outer membrane permeabilization. This leads to cytochrome c release and the caspase cascade. CHOP can also regulate apoptosis by upregulating the expression of the TRB3 gene and preventing Akt phosphorylation, which inhibits the activity of caspases-3/9. CHOP triggers the extrinsic apoptotic pathway through the upregulation of DR4 and DR5, which regulate the caspase-8-mediated cascade. This leads to Bid cleavage into tBid, which regulates the BAX-BAK-mediated mitochondrial apoptosis pathways. CHOP can also trigger the ERO1α-IP3R-Ca2+-CaMKII pathway. ROS can also trigger Ca2+-dependent mitochondrial apoptosis. CHOP can directly activate GADD34 (DNA damage protein), which, combined with phosphatase 1 protein (PP1), dephosphorylates eIF2α, and results in protein translation recovery, increased ER stress, and cell apoptosis.
Paper: The C/EBP Homologous Protein (CHOP) Transcription Factor Functions in Endoplasmic Reticulum Stress-Induced Apoptosis and Microbial Infection. Hai Hu, et al. Front Immunol. 2018;9:3083. PMC6328441, F4
Pathway figure: Mechanism of CHOP regulation in ER stress induced apoptosis
